MNXR138038: Aldehyde dehydrogenase isoamyl alcohol NAD

Reaction: NADH (MNXM10) + 3-methylbutanal (MNXM1711) + H(+) (MNXM1) = 3-methylbutanol (MNXM1670) + NAD(+) (MNXM8)
Mass and charge balanced.
Compounds:
- NADH (MNXM10; chebi:57945), C21H27N7O14P2, charge -2, SMILES NC(=O)C1=CN([C@@H]2O[C@H](COP(=O)([O-])OP(=O)([O-])OC[C@H]3O[C@@H](N4C=NC5=C4N=CN=C5N)[C@H](O)[C@@H]3O)[C@@H](O)[C@H]2O)C=CC1
- 3-methylbutanal (MNXM1711; chebi:16638), C5H10O, charge 0, SMILES CC(C)CC=O
- H(+) (MNXM1; mnx:PROTON), H, charge 1, SMILES [H+]
- 3-methylbutanol (MNXM1670; chebi:15837), C5H12O, charge 0, SMILES CC(C)CCO
- NAD(+) (MNXM8; chebi:57540), C21H26N7O14P2, charge -1, SMILES NC(=O)C1=CC=C[N+]([C@@H]2O[C@H](COP(=O)([O-])OP(=O)([O-])OC[C@H]3O[C@@H](N4C=NC5=C4N=CN=C5N)[C@H](O)[C@@H]3O)[C@@H](O)[C@H]2O)=C1
EC numbers: 1.1.1.1 (alcohol dehydrogenase); 1.1.1.2 (alcohol dehydrogenase (NADP(+))); 1.1.1.265 (3-methylbutanal reductase)

The same reaction in each source database:
- BiGG ALCD24xi (Aldehyde dehydrogenase isoamyl alcohol NAD): Nicotinamide adenine dinucleotide + Isoamyl alcohol C5H12O = H+ + Nicotinamide adenine dinucleotide - reduced + 3 Methylbutanal C5H10O
- BiGG ALCD24xim (Aldehyde dehydrogenase isoamyl alcohol NAD mitochondrial): Isoamyl alcohol C5H12O + Nicotinamide adenine dinucleotide = 3 Methylbutanal C5H10O + H+ + Nicotinamide adenine dinucleotide - reduced
- KEGG R05685 (3-methylbutanol:NAD(P) oxidoreductase): 3-Methylbutanol + NAD+ <=> 3-Methylbutanal + NADH + H+
- MetaCyc RXN-7693: 3-methylbutanol + NAD+ <=> H+ + 3-methylbutanal + NADH
- Rhea 18529: 3-methylbutan-1-ol + NAD(+) = 3-methylbutanal + NADH + H(+)
- SABIO-RK 5281: NAD+ + 3-Methylbutanol = NADH + H+ + 3-Methylbutanal
- ModelSEED rxn03955 (3-Methylbutanol:NAD(P) oxidoreductase; R05685; aldehyde dehydrogenase (isoamyl alcohol, NAD)): NAD + Isoamyl alcohol = NADH + H+ + 3-Methylbutanal
- ModelSEED rxn24382 (RXN-7693.m; 3-Methylbutanol:NAD(P) oxidoreductase; aldehyde dehydrogenase (isoamyl alcohol, NAD)): NAD + Isoamyl alcohol = NADH + H+ + 3-Methylbutanal
- ModelSEED rxn28352 (RXN-7693.d; 3-Methylbutanol:NAD(P) oxidoreductase; aldehyde dehydrogenase (isoamyl alcohol, NAD)): NADH + H+ + 3-Methylbutanal = NAD + Isoamyl alcohol
- ModelSEED rxn38424 (RXN-7693.e; 3-Methylbutanol:NAD(P) oxidoreductase; aldehyde dehydrogenase (isoamyl alcohol, NAD)): NADH + H+ + 3-Methylbutanal = NAD + Isoamyl alcohol
- ModelSEED rxn38425 (RXN-7693.n; 3-Methylbutanol:NAD(P) oxidoreductase; aldehyde dehydrogenase (isoamyl alcohol, NAD)): NADH + H+ + 3-Methylbutanal = NAD + Isoamyl alcohol
